Curated chemical-gene interactions, Comparative Toxicogenomics Database
Organism: Danio rerio

The compound results in increased expression of mRNA:
- crhb, dio1, slc16a2, thraa, thrb, tshba (PMID 31188578)

The compound results in decreased expression of mRNA:
- dio2, dio3a, dio3b, tshr, ttr, ugt1ab (PMID 31188578)

The compound results in increased expression of protein:
- ttr (PMID 31188578)

Effects on cell and tissue processes:
- the compound affects hatching, in Embryo, Nonmammalian (PMID 29732751)
- the compound results in increased negative regulation of multicellular organism growth, in Body Regions (PMID 31188578)
- the compound results in decreased swimming, in Body Regions (PMID 29732751)
- the compound results in increased thyroid hormone generation, in Tissues (PMID 31188578)
- [the compound results in increased thyroid hormone generation] which results in increased abundance of Thyroxine, in Tissues (PMID 31188578)
- [the compound results in increased thyroid hormone generation] which results in increased abundance of Triiodothyronine, in Tissues (PMID 31188578)

Compound: decabromodiphenyl ethane (MeSH C491509)
